Caption: Schematic representation of the plant growth-defense signaling network and the effects of low R/FR. Proposed new connections based on our systems analysis are shown in thick dotted lines. NPR1* is a proposed modified NPR1, such as by phosphorylation.
Paper: Network Analysis Reveals a Role for Salicylic Acid Pathway Components in Shade Avoidance. Kazunari Nozue, et al. Plant Physiol. 2018 Dec;178(4):1720-1732. PMC6288734, F6
Pathway figure: Schematic representation of the plant growth-defense signaling network and the effects of low R/FR
